MNXR167245: reaction in the MetaNetX namespace

Reaction: malonyl-CoA + (16Z,19Z,22Z,25Z,28Z,31Z)-tetratriacontahexaenoyl-CoA + H(+) = CO2 + 3-oxo-(18Z,21Z,24Z,27Z,30Z,33Z)-hexatriacontahexaenoyl-CoA + CoA
Mass and charge balanced.
Compounds:
- malonyl-CoA (MNXM1106093; chebi:57384), C24H33N7O19P3S, charge -5, SMILES CC(C)(COP(=O)([O-])OP(=O)([O-])OC[C@H]1O[C@@H](N2C=NC3=C2N=CN=C3N)[C@H](O)[C@@H]1OP(=O)([O-])[O-])[C@@H](O)C(=O)NCCC(=O)NCCSC(=O)CC(=O)[O-]
- (16Z,19Z,22Z,25Z,28Z,31Z)-tetratriacontahexaenoyl-CoA (MNXM145946; chebi:74319), C55H86N7O17P3S, charge -4, SMILES CC/C=C\C/C=C\C/C=C\C/C=C\C/C=C\C/C=C\CCCCCCCCCCCCCCC(=O)SCCNC(=O)CCNC(=O)[C@H](O)C(C)(C)COP(=O)([O-])OP(=O)([O-])OC[C@H]1O[C@@H](N2C=NC3=C2N=CN=C3N)[C@H](O)[C@@H]1OP(=O)([O-])[O-]
- H(+) (MNXM1; mnx:PROTON), H, charge 1, SMILES [H+]
- CO2 (MNXM13; chebi:16526), CO2, charge 0, SMILES O=C=O
- 3-oxo-(18Z,21Z,24Z,27Z,30Z,33Z)-hexatriacontahexaenoyl-CoA (MNXM146096; chebi:74320), C57H88N7O18P3S, charge -4, SMILES CC/C=C\C/C=C\C/C=C\C/C=C\C/C=C\C/C=C\CCCCCCCCCCCCCCC(=O)CC(=O)SCCNC(=O)CCNC(=O)[C@H](O)C(C)(C)COP(=O)([O-])OP(=O)([O-])OC[C@H]1O[C@@H](N2C=NC3=C2N=CN=C3N)[C@H](O)[C@@H]1OP(=O)([O-])[O-]
- CoA (MNXM727276; chebi:57287), C21H32N7O16P3S, charge -4, SMILES CC(C)(COP(=O)([O-])OP(=O)([O-])OC[C@H]1O[C@@H](N2C=NC3=C2N=CN=C3N)[C@H](O)[C@@H]1OP(=O)([O-])[O-])[C@@H](O)C(=O)NCCC(=O)NCCS

The same reaction in each source database:
- Rhea 36995: (16Z,19Z,22Z,25Z,28Z,31Z)-tetratriacontahexaenoyl-CoA + malonyl-CoA + H(+) = 3-oxo-(18Z,21Z,24Z,27Z,30Z,33Z)-hexatriacontahexaenoyl-CoA + CO2 + CoA
